Amidines (cpd03611) in ModelSEED biochemistry

formula CH3N2R, charge 0, mass 44.0

Synonyms: Amidine

KEGG C06060

Consumed in:
- H2O + H+ + Amidines <=> NH3 + Amide (rxn07059, EC 3.5.3.12, 3.5.3.13)
- H2O + Amidines <=> NH3 + 2 Amide (rxn15589, EC 3.5.3.12, 3.5.3.13)